MIB1: pathway-derived functional interactions
Reactome functional interaction network. Organism: Homo sapiens.

- MIB1 acts on [activation, catalysis] DLL1.
- MIB1 acts on [catalysis] DLL4, JAG1, JAG2, NOTCH1, NOTCH2, NOTCH3, RPS27A, UBA52, UBB, UBC.
- MIB1 is acted on by [activation] MARK2.